Scheme of the proposed mechanism
NIK is required for NF-κB-mediated induction of BAG3 upon inhibition of constitutive protein degradation pathways. F Rapino, et al. Cell Death Dis. 2015 Mar;6(3):e1692. PMC4385908, F6

Scheme of the proposed mechanism. Bortezomib and ST80 cotreatment leads to NIK transcriptional induction and protein accumulation which in turns triggers the activation of the NF-κB canonical signaling pathway and finally BAG3 upregulation (green lines). See text for details

Text mining of the figure suggests these Homo sapiens genes: PSMA1, PSMA2, PSMA3, PSMA4, PSMA5, PSMA6, PSMA7, PSMA8, PSMB1, PSMB10, PSMB2, PSMB3, PSMB4, PSMB5, PSMB6, PSMB7, PSMB8, PSMB9, PSMC1, PSMC2, PSMC3, PSMC4, PSMC5, PSMC6, PSMD1, PSMD10, PSMD11, PSMD12, PSMD13, PSMD14, PSMD2, PSMD3, PSMD4, PSMD5, PSMD6, PSMD7, PSMD8, PSMD9, PSME1, PSME2, PSME3, PSMF1, SEM1, USP5, MAP3K14, MAP4K4, CUX1, NFKB2, OAS3, PMEL, SART3, TPX2, SND1, ASCC2, NFKBIA, RELA, SYT1, GORASP1, WNK1, BAG3
